Type: protein
Organism: Homo sapiens

Targets:
[this protein] up-regulates the activity of ADORA1 by binding. PMID 18680557
[this protein] up-regulates the quantity of inosine (small molecule) by chemical modification. PMID 15926889
[this protein] down-regulates the quantity of adenosine (small molecule) by chemical modification. PMID 15926889

Regulator: ADA
Identifier: P00813
Protein name: Adenosine deaminase